3-Hydroxymonocarboxylic acid
KEGG compound C03834

Properties:
* Formula: C3H5O3R

Cross-references:
* PubChem: 6575
